A drug

## Properties
  Formula: C4H3F7O
  Exact mass: 200.0072
  Mol weight: 200.05

## Efficacy
  Anesthetic (inhalation)

## Class
  Neuropsychiatric agent
  DG02030  Anesthetics
  DG02027  General anesthetics
  DG02028  Inhalational anaesthetics
  DG01994  Halogenated hydrocarbons

This drug is Sevoflurane (JP19/USAN/INN).
KEGG drug D00547
Also called: Ultane (TN)

## Classification
  Anatomical Therapeutic Chemical (ATC) classification > N NERVOUS SYSTEM > N01 ANESTHETICS > N01A ANESTHETICS, GENERAL > N01AB Halogenated hydrocarbons > N01AB08 Sevoflurane
  Therapeutic category of drugs in Japan > 1  Agents affecting nervous system and sensory organs > 11  Agents affecting central nervous system > 111  General anesthetics > 1119  Others
  Drug groups > Neuropsychiatric agent > DG02030  Anesthetics > DG02027  General anesthetics > DG02028  Inhalational anaesthetics > DG01994  Halogenated hydrocarbons
  Drugs listed in the Japanese Pharmacopoeia > Chemicals
  Pharmacogenomic biomarkers [br08341.html] > Polymorphisms and mutations affecting drug response

## Comment
  Halogenated alkane derivative
  Same as: C07520
  Therapeutic category: 1119
  ATC code: N01AB08
  Product: D00547<JP/US>

## Cross-references
  CAS: 28523-86-6
  PubChem: 7847613
  ChEBI: 9130
  LigandBox: D00547
  NIKKAJI: J20.100F
